# small nucleolar RNA SNORD15
KEGG ortholog K14921
Symbol: SNORD15, U15

Functional classification:
* KEGG Orthology (KO) > Brite Hierarchies > Protein families: genetic information processing > Ribosome biogenesis
* KEGG Orthology (KO) > Brite Hierarchies > RNA family > Non-coding RNAs
* Ribosome biogenesis > Related small nucleolar RNAs > Box C/D snoRNAs > SnoRNAs involved in processing reactions
* Non-coding RNAs > Small nucleolar RNA

Genes in model organisms:
* Homo sapiens (human): SNORD15B, SNORD15A
* Mus musculus (house mouse): Snord15a, Snord15b
* Rattus norvegicus (rat): Snord15b, Snord15a

References:
* Polakiewicz RD et al. Mapping of ribosomal protein S3 and internally nested snoRNA U15A gene to human chromosome 11q13.3-q13.5. Genomics 25:577-80 (1995) PMID:7789996
